BioModels MODEL1112100000: Jönsson2005_WUSCHELexpression_ShootApicalMeristem (part 23 of 29)

Publication: PMID 15961462

This is a Systems Biology Markup Language (SBML) file, generated by MathSBML 2.5.13 (4 May 2006) 13-May-2006 20:05:11.205513. SBML is a form of XML, and most XML files will not display properly in an internet browser. To view the contents of an XML file use the "Page Source" or equivalent button on you browser.

3138. Diffusion of A from Cell 138 to Cell 157: Brusselator Variable A in Cell 138 [Cell 138] => Brusselator Variable A in Cell 157 [Cell 157]
   rate = (A_138 + (-1) * A_157) * Da
3139. Diffusion of A from Cell 138 to Cell 163: Brusselator Variable A in Cell 138 [Cell 138] => Brusselator Variable A in Cell 163 [Cell 163]
   rate = (A_138 + (-1) * A_163) * Da
3140. Diffusion of A from Cell 138 to Cell 170: Brusselator Variable A in Cell 138 [Cell 138] => Brusselator Variable A in Cell 170 [Cell 170]
   rate = (A_138 + (-1) * A_170) * Da
3141. Diffusion of A from Cell 139 to Cell 157: Brusselator Variable A in Cell 139 [Cell 139] => Brusselator Variable A in Cell 157 [Cell 157]
   rate = (A_139 + (-1) * A_157) * Da
3142. Diffusion of A from Cell 140 to Cell 145: Brusselator Variable A in Cell 140 [Cell 140] => Brusselator Variable A in Cell 145 [Cell 145]
   rate = (A_140 + (-1) * A_145) * Da
3143. Diffusion of A from Cell 140 to Cell 156: Brusselator Variable A in Cell 140 [Cell 140] => Brusselator Variable A in Cell 156 [Cell 156]
   rate = (A_140 + (-1) * A_156) * Da
3144. Diffusion of A from Cell 141 to Cell 153: Brusselator Variable A in Cell 141 [Cell 141] => Brusselator Variable A in Cell 153 [Cell 153]
   rate = (A_141 + (-1) * A_153) * Da
3145. Diffusion of A from Cell 141 to Cell 164: Brusselator Variable A in Cell 141 [Cell 141] => Brusselator Variable A in Cell 164 [Cell 164]
   rate = (A_141 + (-1) * A_164) * Da
3146. Diffusion of A from Cell 142 to Cell 143: Brusselator Variable A in Cell 142 [Cell 142] => Brusselator Variable A in Cell 143 [Cell 143]
   rate = (A_142 + (-1) * A_143) * Da
3147. Diffusion of A from Cell 142 to Cell 146: Brusselator Variable A in Cell 142 [Cell 142] => Brusselator Variable A in Cell 146 [Cell 146]
   rate = (A_142 + (-1) * A_146) * Da
3148. Diffusion of A from Cell 142 to Cell 151: Brusselator Variable A in Cell 142 [Cell 142] => Brusselator Variable A in Cell 151 [Cell 151]
   rate = (A_142 + (-1) * A_151) * Da
3149. Diffusion of A from Cell 143 to Cell 151: Brusselator Variable A in Cell 143 [Cell 143] => Brusselator Variable A in Cell 151 [Cell 151]
   rate = (A_143 + (-1) * A_151) * Da
3150. Diffusion of A from Cell 143 to Cell 154: Brusselator Variable A in Cell 143 [Cell 143] => Brusselator Variable A in Cell 154 [Cell 154]
   rate = (A_143 + (-1) * A_154) * Da
3151. Diffusion of A from Cell 144 to Cell 148: Brusselator Variable A in Cell 144 [Cell 144] => Brusselator Variable A in Cell 148 [Cell 148]
   rate = (A_144 + (-1) * A_148) * Da
3152. Diffusion of A from Cell 144 to Cell 149: Brusselator Variable A in Cell 144 [Cell 144] => Brusselator Variable A in Cell 149 [Cell 149]
   rate = (A_144 + (-1) * A_149) * Da
3153. Diffusion of A from Cell 144 to Cell 165: Brusselator Variable A in Cell 144 [Cell 144] => Brusselator Variable A in Cell 165 [Cell 165]
   rate = (A_144 + (-1) * A_165) * Da
3154. Diffusion of A from Cell 144 to Cell 169: Brusselator Variable A in Cell 144 [Cell 144] => Brusselator Variable A in Cell 169 [Cell 169]
   rate = (A_144 + (-1) * A_169) * Da
3155. Diffusion of A from Cell 145 to Cell 156: Brusselator Variable A in Cell 145 [Cell 145] => Brusselator Variable A in Cell 156 [Cell 156]
   rate = (A_145 + (-1) * A_156) * Da
3156. Diffusion of A from Cell 145 to Cell 160: Brusselator Variable A in Cell 145 [Cell 145] => Brusselator Variable A in Cell 160 [Cell 160]
   rate = (A_145 + (-1) * A_160) * Da
3157. Diffusion of A from Cell 145 to Cell 164: Brusselator Variable A in Cell 145 [Cell 145] => Brusselator Variable A in Cell 164 [Cell 164]
   rate = (A_145 + (-1) * A_164) * Da
3158. Diffusion of A from Cell 145 to Cell 188: Brusselator Variable A in Cell 145 [Cell 145] => Brusselator Variable A in Cell 188 [Cell 188]
   rate = (A_145 + (-1) * A_188) * Da
3159. Diffusion of A from Cell 146 to Cell 151: Brusselator Variable A in Cell 146 [Cell 146] => Brusselator Variable A in Cell 151 [Cell 151]
   rate = (A_146 + (-1) * A_151) * Da
3160. Diffusion of A from Cell 146 to Cell 156: Brusselator Variable A in Cell 146 [Cell 146] => Brusselator Variable A in Cell 156 [Cell 156]
   rate = (A_146 + (-1) * A_156) * Da
3161. Diffusion of A from Cell 146 to Cell 161: Brusselator Variable A in Cell 146 [Cell 146] => Brusselator Variable A in Cell 161 [Cell 161]
   rate = (A_146 + (-1) * A_161) * Da
3162. Diffusion of A from Cell 147 to Cell 155: Brusselator Variable A in Cell 147 [Cell 147] => Brusselator Variable A in Cell 155 [Cell 155]
   rate = (A_147 + (-1) * A_155) * Da
3163. Diffusion of A from Cell 147 to Cell 158: Brusselator Variable A in Cell 147 [Cell 147] => Brusselator Variable A in Cell 158 [Cell 158]
   rate = (A_147 + (-1) * A_158) * Da
3164. Diffusion of A from Cell 147 to Cell 167: Brusselator Variable A in Cell 147 [Cell 147] => Brusselator Variable A in Cell 167 [Cell 167]
   rate = (A_147 + (-1) * A_167) * Da
3165. Diffusion of A from Cell 148 to Cell 158: Brusselator Variable A in Cell 148 [Cell 148] => Brusselator Variable A in Cell 158 [Cell 158]
   rate = (A_148 + (-1) * A_158) * Da
3166. Diffusion of A from Cell 148 to Cell 168: Brusselator Variable A in Cell 148 [Cell 148] => Brusselator Variable A in Cell 168 [Cell 168]
   rate = (A_148 + (-1) * A_168) * Da
3167. Diffusion of A from Cell 148 to Cell 169: Brusselator Variable A in Cell 148 [Cell 148] => Brusselator Variable A in Cell 169 [Cell 169]
   rate = (A_148 + (-1) * A_169) * Da
3168. Diffusion of A from Cell 149 to Cell 163: Brusselator Variable A in Cell 149 [Cell 149] => Brusselator Variable A in Cell 163 [Cell 163]
   rate = (A_149 + (-1) * A_163) * Da
3169. Diffusion of A from Cell 149 to Cell 165: Brusselator Variable A in Cell 149 [Cell 149] => Brusselator Variable A in Cell 165 [Cell 165]
   rate = (A_149 + (-1) * A_165) * Da
3170. Diffusion of A from Cell 150 to Cell 171: Brusselator Variable A in Cell 150 [Cell 150] => Brusselator Variable A in Cell 171 [Cell 171]
   rate = (A_150 + (-1) * A_171) * Da
3171. Diffusion of A from Cell 151 to Cell 154: Brusselator Variable A in Cell 151 [Cell 151] => Brusselator Variable A in Cell 154 [Cell 154]
   rate = (A_151 + (-1) * A_154) * Da
3172. Diffusion of A from Cell 151 to Cell 161: Brusselator Variable A in Cell 151 [Cell 151] => Brusselator Variable A in Cell 161 [Cell 161]
   rate = (A_151 + (-1) * A_161) * Da
3173. Diffusion of A from Cell 151 to Cell 166: Brusselator Variable A in Cell 151 [Cell 151] => Brusselator Variable A in Cell 166 [Cell 166]
   rate = (A_151 + (-1) * A_166) * Da
3174. Diffusion of A from Cell 151 to Cell 175: Brusselator Variable A in Cell 151 [Cell 151] => Brusselator Variable A in Cell 175 [Cell 175]
   rate = (A_151 + (-1) * A_175) * Da
3175. Diffusion of A from Cell 152 to Cell 153: Brusselator Variable A in Cell 152 [Cell 152] => Brusselator Variable A in Cell 153 [Cell 153]
   rate = (A_152 + (-1) * A_153) * Da
3176. Diffusion of A from Cell 152 to Cell 172: Brusselator Variable A in Cell 152 [Cell 152] => Brusselator Variable A in Cell 172 [Cell 172]
   rate = (A_152 + (-1) * A_172) * Da
3177. Diffusion of A from Cell 152 to Cell 178: Brusselator Variable A in Cell 152 [Cell 152] => Brusselator Variable A in Cell 178 [Cell 178]
   rate = (A_152 + (-1) * A_178) * Da
3178. Diffusion of A from Cell 153 to Cell 164: Brusselator Variable A in Cell 153 [Cell 153] => Brusselator Variable A in Cell 164 [Cell 164]
   rate = (A_153 + (-1) * A_164) * Da
3179. Diffusion of A from Cell 153 to Cell 172: Brusselator Variable A in Cell 153 [Cell 153] => Brusselator Variable A in Cell 172 [Cell 172]
   rate = (A_153 + (-1) * A_172) * Da
3180. Diffusion of A from Cell 153 to Cell 176: Brusselator Variable A in Cell 153 [Cell 153] => Brusselator Variable A in Cell 176 [Cell 176]
   rate = (A_153 + (-1) * A_176) * Da
3181. Diffusion of A from Cell 154 to Cell 162: Brusselator Variable A in Cell 154 [Cell 154] => Brusselator Variable A in Cell 162 [Cell 162]
   rate = (A_154 + (-1) * A_162) * Da
3182. Diffusion of A from Cell 154 to Cell 166: Brusselator Variable A in Cell 154 [Cell 154] => Brusselator Variable A in Cell 166 [Cell 166]
   rate = (A_154 + (-1) * A_166) * Da
3183. Diffusion of A from Cell 155 to Cell 162: Brusselator Variable A in Cell 155 [Cell 155] => Brusselator Variable A in Cell 162 [Cell 162]
   rate = (A_155 + (-1) * A_162) * Da
3184. Diffusion of A from Cell 155 to Cell 167: Brusselator Variable A in Cell 155 [Cell 155] => Brusselator Variable A in Cell 167 [Cell 167]
   rate = (A_155 + (-1) * A_167) * Da
3185. Diffusion of A from Cell 155 to Cell 173: Brusselator Variable A in Cell 155 [Cell 155] => Brusselator Variable A in Cell 173 [Cell 173]
   rate = (A_155 + (-1) * A_173) * Da
3186. Diffusion of A from Cell 156 to Cell 160: Brusselator Variable A in Cell 156 [Cell 156] => Brusselator Variable A in Cell 160 [Cell 160]
   rate = (A_156 + (-1) * A_160) * Da
3187. Diffusion of A from Cell 156 to Cell 161: Brusselator Variable A in Cell 156 [Cell 156] => Brusselator Variable A in Cell 161 [Cell 161]
   rate = (A_156 + (-1) * A_161) * Da
3188. Diffusion of A from Cell 157 to Cell 159: Brusselator Variable A in Cell 157 [Cell 157] => Brusselator Variable A in Cell 159 [Cell 159]
   rate = (A_157 + (-1) * A_159) * Da
3189. Diffusion of A from Cell 157 to Cell 170: Brusselator Variable A in Cell 157 [Cell 157] => Brusselator Variable A in Cell 170 [Cell 170]
   rate = (A_157 + (-1) * A_170) * Da
3190. Diffusion of A from Cell 158 to Cell 167: Brusselator Variable A in Cell 158 [Cell 158] => Brusselator Variable A in Cell 167 [Cell 167]
   rate = (A_158 + (-1) * A_167) * Da
3191. Diffusion of A from Cell 158 to Cell 168: Brusselator Variable A in Cell 158 [Cell 158] => Brusselator Variable A in Cell 168 [Cell 168]
   rate = (A_158 + (-1) * A_168) * Da
3192. Diffusion of A from Cell 158 to Cell 179: Brusselator Variable A in Cell 158 [Cell 158] => Brusselator Variable A in Cell 179 [Cell 179]
   rate = (A_158 + (-1) * A_179) * Da
3193. Diffusion of A from Cell 159 to Cell 170: Brusselator Variable A in Cell 159 [Cell 159] => Brusselator Variable A in Cell 170 [Cell 170]
   rate = (A_159 + (-1) * A_170) * Da
3194. Diffusion of A from Cell 159 to Cell 171: Brusselator Variable A in Cell 159 [Cell 159] => Brusselator Variable A in Cell 171 [Cell 171]
   rate = (A_159 + (-1) * A_171) * Da
3195. Diffusion of A from Cell 159 to Cell 181: Brusselator Variable A in Cell 159 [Cell 159] => Brusselator Variable A in Cell 181 [Cell 181]
   rate = (A_159 + (-1) * A_181) * Da
3196. Diffusion of A from Cell 159 to Cell 182: Brusselator Variable A in Cell 159 [Cell 159] => Brusselator Variable A in Cell 182 [Cell 182]
   rate = (A_159 + (-1) * A_182) * Da
3197. Diffusion of A from Cell 160 to Cell 161: Brusselator Variable A in Cell 160 [Cell 160] => Brusselator Variable A in Cell 161 [Cell 161]
   rate = (A_160 + (-1) * A_161) * Da
3198. Diffusion of A from Cell 160 to Cell 186: Brusselator Variable A in Cell 160 [Cell 160] => Brusselator Variable A in Cell 186 [Cell 186]
   rate = (A_160 + (-1) * A_186) * Da
3199. Diffusion of A from Cell 160 to Cell 188: Brusselator Variable A in Cell 160 [Cell 160] => Brusselator Variable A in Cell 188 [Cell 188]
   rate = (A_160 + (-1) * A_188) * Da
3200. Diffusion of A from Cell 161 to Cell 175: Brusselator Variable A in Cell 161 [Cell 161] => Brusselator Variable A in Cell 175 [Cell 175]
   rate = (A_161 + (-1) * A_175) * Da
3201. Diffusion of A from Cell 161 to Cell 186: Brusselator Variable A in Cell 161 [Cell 161] => Brusselator Variable A in Cell 186 [Cell 186]
   rate = (A_161 + (-1) * A_186) * Da
3202. Diffusion of A from Cell 161 to Cell 190: Brusselator Variable A in Cell 161 [Cell 161] => Brusselator Variable A in Cell 190 [Cell 190]
   rate = (A_161 + (-1) * A_190) * Da
3203. Diffusion of A from Cell 162 to Cell 166: Brusselator Variable A in Cell 162 [Cell 162] => Brusselator Variable A in Cell 166 [Cell 166]
   rate = (A_162 + (-1) * A_166) * Da
3204. Diffusion of A from Cell 162 to Cell 173: Brusselator Variable A in Cell 162 [Cell 162] => Brusselator Variable A in Cell 173 [Cell 173]
   rate = (A_162 + (-1) * A_173) * Da
3205. Diffusion of A from Cell 162 to Cell 183: Brusselator Variable A in Cell 162 [Cell 162] => Brusselator Variable A in Cell 183 [Cell 183]
   rate = (A_162 + (-1) * A_183) * Da
3206. Diffusion of A from Cell 162 to Cell 184: Brusselator Variable A in Cell 162 [Cell 162] => Brusselator Variable A in Cell 184 [Cell 184]
   rate = (A_162 + (-1) * A_184) * Da
3207. Diffusion of A from Cell 163 to Cell 165: Brusselator Variable A in Cell 163 [Cell 163] => Brusselator Variable A in Cell 165 [Cell 165]
   rate = (A_163 + (-1) * A_165) * Da
3208. Diffusion of A from Cell 163 to Cell 170: Brusselator Variable A in Cell 163 [Cell 163] => Brusselator Variable A in Cell 170 [Cell 170]
   rate = (A_163 + (-1) * A_170) * Da
3209. Diffusion of A from Cell 163 to Cell 180: Brusselator Variable A in Cell 163 [Cell 163] => Brusselator Variable A in Cell 180 [Cell 180]
   rate = (A_163 + (-1) * A_180) * Da
3210. Diffusion of A from Cell 164 to Cell 176: Brusselator Variable A in Cell 164 [Cell 164] => Brusselator Variable A in Cell 176 [Cell 176]
   rate = (A_164 + (-1) * A_176) * Da
3211. Diffusion of A from Cell 164 to Cell 188: Brusselator Variable A in Cell 164 [Cell 164] => Brusselator Variable A in Cell 188 [Cell 188]
   rate = (A_164 + (-1) * A_188) * Da
3212. Diffusion of A from Cell 164 to Cell 201: Brusselator Variable A in Cell 164 [Cell 164] => Brusselator Variable A in Cell 201 [Cell 201]
   rate = (A_164 + (-1) * A_201) * Da
3213. Diffusion of A from Cell 165 to Cell 169: Brusselator Variable A in Cell 165 [Cell 165] => Brusselator Variable A in Cell 169 [Cell 169]
   rate = (A_165 + (-1) * A_169) * Da
3214. Diffusion of A from Cell 165 to Cell 177: Brusselator Variable A in Cell 165 [Cell 165] => Brusselator Variable A in Cell 177 [Cell 177]
   rate = (A_165 + (-1) * A_177) * Da
3215. Diffusion of A from Cell 165 to Cell 180: Brusselator Variable A in Cell 165 [Cell 165] => Brusselator Variable A in Cell 180 [Cell 180]
   rate = (A_165 + (-1) * A_180) * Da
3216. Diffusion of A from Cell 166 to Cell 175: Brusselator Variable A in Cell 166 [Cell 166] => Brusselator Variable A in Cell 175 [Cell 175]
   rate = (A_166 + (-1) * A_175) * Da
3217. Diffusion of A from Cell 166 to Cell 183: Brusselator Variable A in Cell 166 [Cell 166] => Brusselator Variable A in Cell 183 [Cell 183]
   rate = (A_166 + (-1) * A_183) * Da
3218. Diffusion of A from Cell 167 to Cell 173: Brusselator Variable A in Cell 167 [Cell 167] => Brusselator Variable A in Cell 173 [Cell 173]
   rate = (A_167 + (-1) * A_173) * Da
3219. Diffusion of A from Cell 167 to Cell 174: Brusselator Variable A in Cell 167 [Cell 167] => Brusselator Variable A in Cell 174 [Cell 174]
   rate = (A_167 + (-1) * A_174) * Da
3220. Diffusion of A from Cell 167 to Cell 179: Brusselator Variable A in Cell 167 [Cell 167] => Brusselator Variable A in Cell 179 [Cell 179]
   rate = (A_167 + (-1) * A_179) * Da
3221. Diffusion of A from Cell 168 to Cell 169: Brusselator Variable A in Cell 168 [Cell 168] => Brusselator Variable A in Cell 169 [Cell 169]
   rate = (A_168 + (-1) * A_169) * Da
3222. Diffusion of A from Cell 168 to Cell 179: Brusselator Variable A in Cell 168 [Cell 168] => Brusselator Variable A in Cell 179 [Cell 179]
   rate = (A_168 + (-1) * A_179) * Da
3223. Diffusion of A from Cell 169 to Cell 177: Brusselator Variable A in Cell 169 [Cell 169] => Brusselator Variable A in Cell 177 [Cell 177]
   rate = (A_169 + (-1) * A_177) * Da
3224. Diffusion of A from Cell 169 to Cell 179: Brusselator Variable A in Cell 169 [Cell 169] => Brusselator Variable A in Cell 179 [Cell 179]
   rate = (A_169 + (-1) * A_179) * Da
3225. Diffusion of A from Cell 169 to Cell 192: Brusselator Variable A in Cell 169 [Cell 169] => Brusselator Variable A in Cell 192 [Cell 192]
   rate = (A_169 + (-1) * A_192) * Da
3226. Diffusion of A from Cell 169 to Cell 193: Brusselator Variable A in Cell 169 [Cell 169] => Brusselator Variable A in Cell 193 [Cell 193]
   rate = (A_169 + (-1) * A_193) * Da
3227. Diffusion of A from Cell 170 to Cell 180: Brusselator Variable A in Cell 170 [Cell 170] => Brusselator Variable A in Cell 180 [Cell 180]
   rate = (A_170 + (-1) * A_180) * Da
3228. Diffusion of A from Cell 170 to Cell 181: Brusselator Variable A in Cell 170 [Cell 170] => Brusselator Variable A in Cell 181 [Cell 181]
   rate = (A_170 + (-1) * A_181) * Da
3229. Diffusion of A from Cell 171 to Cell 182: Brusselator Variable A in Cell 171 [Cell 171] => Brusselator Variable A in Cell 182 [Cell 182]
   rate = (A_171 + (-1) * A_182) * Da
3230. Diffusion of A from Cell 172 to Cell 176: Brusselator Variable A in Cell 172 [Cell 172] => Brusselator Variable A in Cell 176 [Cell 176]
   rate = (A_172 + (-1) * A_176) * Da
3231. Diffusion of A from Cell 172 to Cell 178: Brusselator Variable A in Cell 172 [Cell 172] => Brusselator Variable A in Cell 178 [Cell 178]
   rate = (A_172 + (-1) * A_178) * Da
3232. Diffusion of A from Cell 172 to Cell 185: Brusselator Variable A in Cell 172 [Cell 172] => Brusselator Variable A in Cell 185 [Cell 185]
   rate = (A_172 + (-1) * A_185) * Da
3233. Diffusion of A from Cell 173 to Cell 174: Brusselator Variable A in Cell 173 [Cell 173] => Brusselator Variable A in Cell 174 [Cell 174]
   rate = (A_173 + (-1) * A_174) * Da
3234. Diffusion of A from Cell 173 to Cell 184: Brusselator Variable A in Cell 173 [Cell 173] => Brusselator Variable A in Cell 184 [Cell 184]
   rate = (A_173 + (-1) * A_184) * Da
3235. Diffusion of A from Cell 173 to Cell 189: Brusselator Variable A in Cell 173 [Cell 173] => Brusselator Variable A in Cell 189 [Cell 189]
   rate = (A_173 + (-1) * A_189) * Da
3236. Diffusion of A from Cell 174 to Cell 179: Brusselator Variable A in Cell 174 [Cell 174] => Brusselator Variable A in Cell 179 [Cell 179]
   rate = (A_174 + (-1) * A_179) * Da
3237. Diffusion of A from Cell 174 to Cell 187: Brusselator Variable A in Cell 174 [Cell 174] => Brusselator Variable A in Cell 187 [Cell 187]
   rate = (A_174 + (-1) * A_187) * Da
3238. Diffusion of A from Cell 174 to Cell 189: Brusselator Variable A in Cell 174 [Cell 174] => Brusselator Variable A in Cell 189 [Cell 189]
   rate = (A_174 + (-1) * A_189) * Da
3239. Diffusion of A from Cell 175 to Cell 183: Brusselator Variable A in Cell 175 [Cell 175] => Brusselator Variable A in Cell 183 [Cell 183]
   rate = (A_175 + (-1) * A_183) * Da
3240. Diffusion of A from Cell 175 to Cell 190: Brusselator Variable A in Cell 175 [Cell 175] => Brusselator Variable A in Cell 190 [Cell 190]
   rate = (A_175 + (-1) * A_190) * Da
3241. Diffusion of A from Cell 175 to Cell 199: Brusselator Variable A in Cell 175 [Cell 175] => Brusselator Variable A in Cell 199 [Cell 199]
   rate = (A_175 + (-1) * A_199) * Da
3242. Diffusion of A from Cell 176 to Cell 185: Brusselator Variable A in Cell 176 [Cell 176] => Brusselator Variable A in Cell 185 [Cell 185]
   rate = (A_176 + (-1) * A_185) * Da
3243. Diffusion of A from Cell 176 to Cell 197: Brusselator Variable A in Cell 176 [Cell 176] => Brusselator Variable A in Cell 197 [Cell 197]
   rate = (A_176 + (-1) * A_197) * Da
3244. Diffusion of A from Cell 176 to Cell 201: Brusselator Variable A in Cell 176 [Cell 176] => Brusselator Variable A in Cell 201 [Cell 201]
   rate = (A_176 + (-1) * A_201) * Da
3245. Diffusion of A from Cell 177 to Cell 180: Brusselator Variable A in Cell 177 [Cell 177] => Brusselator Variable A in Cell 180 [Cell 180]
   rate = (A_177 + (-1) * A_180) * Da
3246. Diffusion of A from Cell 177 to Cell 193: Brusselator Variable A in Cell 177 [Cell 177] => Brusselator Variable A in Cell 193 [Cell 193]
   rate = (A_177 + (-1) * A_193) * Da
3247. Diffusion of A from Cell 177 to Cell 194: Brusselator Variable A in Cell 177 [Cell 177] => Brusselator Variable A in Cell 194 [Cell 194]
   rate = (A_177 + (-1) * A_194) * Da
3248. Diffusion of A from Cell 178 to Cell 185: Brusselator Variable A in Cell 178 [Cell 178] => Brusselator Variable A in Cell 185 [Cell 185]
   rate = (A_178 + (-1) * A_185) * Da
3249. Diffusion of A from Cell 178 to Cell 203: Brusselator Variable A in Cell 178 [Cell 178] => Brusselator Variable A in Cell 203 [Cell 203]
   rate = (A_178 + (-1) * A_203) * Da
3250. Diffusion of A from Cell 179 to Cell 187: Brusselator Variable A in Cell 179 [Cell 179] => Brusselator Variable A in Cell 187 [Cell 187]
   rate = (A_179 + (-1) * A_187) * Da
3251. Diffusion of A from Cell 179 to Cell 191: Brusselator Variable A in Cell 179 [Cell 179] => Brusselator Variable A in Cell 191 [Cell 191]
   rate = (A_179 + (-1) * A_191) * Da
3252. Diffusion of A from Cell 179 to Cell 192: Brusselator Variable A in Cell 179 [Cell 179] => Brusselator Variable A in Cell 192 [Cell 192]
   rate = (A_179 + (-1) * A_192) * Da
3253. Diffusion of A from Cell 180 to Cell 181: Brusselator Variable A in Cell 180 [Cell 180] => Brusselator Variable A in Cell 181 [Cell 181]
   rate = (A_180 + (-1) * A_181) * Da
3254. Diffusion of A from Cell 180 to Cell 194: Brusselator Variable A in Cell 180 [Cell 180] => Brusselator Variable A in Cell 194 [Cell 194]
   rate = (A_180 + (-1) * A_194) * Da
3255. Diffusion of A from Cell 180 to Cell 196: Brusselator Variable A in Cell 180 [Cell 180] => Brusselator Variable A in Cell 196 [Cell 196]
   rate = (A_180 + (-1) * A_196) * Da
3256. Diffusion of A from Cell 180 to Cell 204: Brusselator Variable A in Cell 180 [Cell 180] => Brusselator Variable A in Cell 204 [Cell 204]
   rate = (A_180 + (-1) * A_204) * Da
3257. Diffusion of A from Cell 181 to Cell 182: Brusselator Variable A in Cell 181 [Cell 181] => Brusselator Variable A in Cell 182 [Cell 182]
   rate = (A_181 + (-1) * A_182) * Da
3258. Diffusion of A from Cell 181 to Cell 196: Brusselator Variable A in Cell 181 [Cell 181] => Brusselator Variable A in Cell 196 [Cell 196]
   rate = (A_181 + (-1) * A_196) * Da
3259. Diffusion of A from Cell 181 to Cell 200: Brusselator Variable A in Cell 181 [Cell 181] => Brusselator Variable A in Cell 200 [Cell 200]
   rate = (A_181 + (-1) * A_200) * Da
3260. Diffusion of A from Cell 182 to Cell 200: Brusselator Variable A in Cell 182 [Cell 182] => Brusselator Variable A in Cell 200 [Cell 200]
   rate = (A_182 + (-1) * A_200) * Da
3261. Diffusion of A from Cell 183 to Cell 184: Brusselator Variable A in Cell 183 [Cell 183] => Brusselator Variable A in Cell 184 [Cell 184]
   rate = (A_183 + (-1) * A_184) * Da
3262. Diffusion of A from Cell 183 to Cell 195: Brusselator Variable A in Cell 183 [Cell 183] => Brusselator Variable A in Cell 195 [Cell 195]
   rate = (A_183 + (-1) * A_195) * Da
3263. Diffusion of A from Cell 183 to Cell 199: Brusselator Variable A in Cell 183 [Cell 183] => Brusselator Variable A in Cell 199 [Cell 199]
   rate = (A_183 + (-1) * A_199) * Da
3264. Diffusion of A from Cell 184 to Cell 189: Brusselator Variable A in Cell 184 [Cell 184] => Brusselator Variable A in Cell 189 [Cell 189]
   rate = (A_184 + (-1) * A_189) * Da
3265. Diffusion of A from Cell 184 to Cell 195: Brusselator Variable A in Cell 184 [Cell 184] => Brusselator Variable A in Cell 195 [Cell 195]
   rate = (A_184 + (-1) * A_195) * Da
3266. Diffusion of A from Cell 184 to Cell 202: Brusselator Variable A in Cell 184 [Cell 184] => Brusselator Variable A in Cell 202 [Cell 202]
   rate = (A_184 + (-1) * A_202) * Da
3267. Diffusion of A from Cell 185 to Cell 197: Brusselator Variable A in Cell 185 [Cell 185] => Brusselator Variable A in Cell 197 [Cell 197]
   rate = (A_185 + (-1) * A_197) * Da
3268. Diffusion of A from Cell 185 to Cell 203: Brusselator Variable A in Cell 185 [Cell 185] => Brusselator Variable A in Cell 203 [Cell 203]
   rate = (A_185 + (-1) * A_203) * Da
3269. Diffusion of A from Cell 185 to Cell 208: Brusselator Variable A in Cell 185 [Cell 185] => Brusselator Variable A in Cell 208 [Cell 208]
   rate = (A_185 + (-1) * A_208) * Da
3270. Diffusion of A from Cell 186 to Cell 188: Brusselator Variable A in Cell 186 [Cell 186] => Brusselator Variable A in Cell 188 [Cell 188]
   rate = (A_186 + (-1) * A_188) * Da
3271. Diffusion of A from Cell 186 to Cell 190: Brusselator Variable A in Cell 186 [Cell 186] => Brusselator Variable A in Cell 190 [Cell 190]
   rate = (A_186 + (-1) * A_190) * Da
3272. Diffusion of A from Cell 186 to Cell 198: Brusselator Variable A in Cell 186 [Cell 186] => Brusselator Variable A in Cell 198 [Cell 198]
   rate = (A_186 + (-1) * A_198) * Da
3273. Diffusion of A from Cell 187 to Cell 189: Brusselator Variable A in Cell 187 [Cell 187] => Brusselator Variable A in Cell 189 [Cell 189]
   rate = (A_187 + (-1) * A_189) * Da
3274. Diffusion of A from Cell 187 to Cell 191: Brusselator Variable A in Cell 187 [Cell 187] => Brusselator Variable A in Cell 191 [Cell 191]
   rate = (A_187 + (-1) * A_191) * Da
3275. Diffusion of A from Cell 187 to Cell 205: Brusselator Variable A in Cell 187 [Cell 187] => Brusselator Variable A in Cell 205 [Cell 205]
   rate = (A_187 + (-1) * A_205) * Da
3276. Diffusion of A from Cell 188 to Cell 198: Brusselator Variable A in Cell 188 [Cell 188] => Brusselator Variable A in Cell 198 [Cell 198]
   rate = (A_188 + (-1) * A_198) * Da
3277. Diffusion of A from Cell 188 to Cell 201: Brusselator Variable A in Cell 188 [Cell 188] => Brusselator Variable A in Cell 201 [Cell 201]
   rate = (A_188 + (-1) * A_201) * Da
3278. Diffusion of A from Cell 188 to Cell 218: Brusselator Variable A in Cell 188 [Cell 188] => Brusselator Variable A in Cell 218 [Cell 218]
   rate = (A_188 + (-1) * A_218) * Da
3279. Diffusion of A from Cell 189 to Cell 202: Brusselator Variable A in Cell 189 [Cell 189] => Brusselator Variable A in Cell 202 [Cell 202]
   rate = (A_189 + (-1) * A_202) * Da
3280. Diffusion of A from Cell 189 to Cell 205: Brusselator Variable A in Cell 189 [Cell 189] => Brusselator Variable A in Cell 205 [Cell 205]
   rate = (A_189 + (-1) * A_205) * Da
3281. Diffusion of A from Cell 190 to Cell 198: Brusselator Variable A in Cell 190 [Cell 190] => Brusselator Variable A in Cell 198 [Cell 198]
   rate = (A_190 + (-1) * A_198) * Da
3282. Diffusion of A from Cell 190 to Cell 199: Brusselator Variable A in Cell 190 [Cell 190] => Brusselator Variable A in Cell 199 [Cell 199]
   rate = (A_190 + (-1) * A_199) * Da
3283. Diffusion of A from Cell 190 to Cell 207: Brusselator Variable A in Cell 190 [Cell 190] => Brusselator Variable A in Cell 207 [Cell 207]
   rate = (A_190 + (-1) * A_207) * Da
3284. Diffusion of A from Cell 190 to Cell 215: Brusselator Variable A in Cell 190 [Cell 190] => Brusselator Variable A in Cell 215 [Cell 215]
   rate = (A_190 + (-1) * A_215) * Da
3285. Diffusion of A from Cell 191 to Cell 192: Brusselator Variable A in Cell 191 [Cell 191] => Brusselator Variable A in Cell 192 [Cell 192]
   rate = (A_191 + (-1) * A_192) * Da
3286. Diffusion of A from Cell 191 to Cell 205: Brusselator Variable A in Cell 191 [Cell 191] => Brusselator Variable A in Cell 205 [Cell 205]
   rate = (A_191 + (-1) * A_205) * Da
3287. Diffusion of A from Cell 191 to Cell 206: Brusselator Variable A in Cell 191 [Cell 191] => Brusselator Variable A in Cell 206 [Cell 206]
   rate = (A_191 + (-1) * A_206) * Da
3288. Diffusion of A from Cell 191 to Cell 216: Brusselator Variable A in Cell 191 [Cell 191] => Brusselator Variable A in Cell 216 [Cell 216]
   rate = (A_191 + (-1) * A_216) * Da
3289. Diffusion of A from Cell 192 to Cell 193: Brusselator Variable A in Cell 192 [Cell 192] => Brusselator Variable A in Cell 193 [Cell 193]
   rate = (A_192 + (-1) * A_193) * Da
3290. Diffusion of A from Cell 192 to Cell 206: Brusselator Variable A in Cell 192 [Cell 192] => Brusselator Variable A in Cell 206 [Cell 206]
   rate = (A_192 + (-1) * A_206) * Da
3291. Diffusion of A from Cell 193 to Cell 194: Brusselator Variable A in Cell 193 [Cell 193] => Brusselator Variable A in Cell 194 [Cell 194]
   rate = (A_193 + (-1) * A_194) * Da
3292. Diffusion of A from Cell 193 to Cell 206: Brusselator Variable A in Cell 193 [Cell 193] => Brusselator Variable A in Cell 206 [Cell 206]
   rate = (A_193 + (-1) * A_206) * Da
3293. Diffusion of A from Cell 194 to Cell 204: Brusselator Variable A in Cell 194 [Cell 194] => Brusselator Variable A in Cell 204 [Cell 204]
   rate = (A_194 + (-1) * A_204) * Da
3294. Diffusion of A from Cell 194 to Cell 206: Brusselator Variable A in Cell 194 [Cell 194] => Brusselator Variable A in Cell 206 [Cell 206]
   rate = (A_194 + (-1) * A_206) * Da
3295. Diffusion of A from Cell 195 to Cell 199: Brusselator Variable A in Cell 195 [Cell 195] => Brusselator Variable A in Cell 199 [Cell 199]
   rate = (A_195 + (-1) * A_199) * Da
3296. Diffusion of A from Cell 195 to Cell 202: Brusselator Variable A in Cell 195 [Cell 195] => Brusselator Variable A in Cell 202 [Cell 202]
   rate = (A_195 + (-1) * A_202) * Da
3297. Diffusion of A from Cell 195 to Cell 213: Brusselator Variable A in Cell 195 [Cell 195] => Brusselator Variable A in Cell 213 [Cell 213]
   rate = (A_195 + (-1) * A_213) * Da
3298. Diffusion of A from Cell 195 to Cell 222: Brusselator Variable A in Cell 195 [Cell 195] => Brusselator Variable A in Cell 222 [Cell 222]
   rate = (A_195 + (-1) * A_222) * Da
3299. Diffusion of A from Cell 196 to Cell 200: Brusselator Variable A in Cell 196 [Cell 196] => Brusselator Variable A in Cell 200 [Cell 200]
   rate = (A_196 + (-1) * A_200) * Da
3300. Diffusion of A from Cell 196 to Cell 204: Brusselator Variable A in Cell 196 [Cell 196] => Brusselator Variable A in Cell 204 [Cell 204]
   rate = (A_196 + (-1) * A_204) * Da
3301. Diffusion of A from Cell 196 to Cell 211: Brusselator Variable A in Cell 196 [Cell 196] => Brusselator Variable A in Cell 211 [Cell 211]
   rate = (A_196 + (-1) * A_211) * Da